Regulon: LiaR regulon
Species: Oceanobacillus iheyensis HTE831
Database: RegPrecise 3
Biological process: Cell wall-active antibiotics stress response
Effector: LiaS, sensor histidine kinase (bacitracin, nisin, ramoplanin, vancomycin)
Regulator family: OmpR
Regulator locus tag: OB2822
Regulog: LiaR - Bacillales
Regulator type: Transcription factor
Regulation mode: activator
Size: 5 genes in 1 operons
Method: comparative genomics reconstruction; positions are relative to the first gene's start codon

Regulated operons:
- liaI-liaH-liaF-liaS-liaR. Site: ATACACCTTAAGTCTTAG at -100 (score 4.8). Genes: liaI (OB2826): Predicted membrane protein LiaI; liaH (OB2825): Protein LiaH, similar to phage shock protein A; liaF (OB2824): Inhibitor of LiaR-dependent gene expression LiaF; liaS (OB2823): Two-component sensor histidine kinase sensing cell wall stress; liaR (OB2822): Two component transcriptional regulator, LuxR family.
